Organism: not recorded

## Reactions catalysed
Choline => Phosphorylcholine

Enzyme or complex: Choline kinase alpha (CHKA, UniProt F1MI39)